Pathway figure: Model of Imd signaling based on genetic epistasis data in vivo
Paper: The Drosophila Inhibitor of Apoptosis Protein DIAP2 Functions in Innate Immunity and Is Essential To Resist Gram-Negative Bacterial Infection . François Leulier, et al. Mol Cell Biol. 2006 Nov;26(21):7821-7831. PMC1636742, F8
Candidate Drosophila melanogaster genes, from OCR of the figure and alias matching: PGRP-LC, imd, Dredd, Diap2, Tak1

Caption: Model of Imd signaling based on genetic epistasis data in vivo. Our genetic epistasis analysis places diap2 downstream of or in parallel to imd, Dredd, Tak1, and Relish. Intriguingly, loss of diap2 copies the phenotype of Tak1 mutant animals, since Diptericin induction, following enforced expression of imd and Dredd, is also blocked in Tak1 mutant animals, while this is not the case in kenny and ird5 mutant flies. The Imd signal transduction pathway bifurcates at the level of Tak1, which is required for the activation of the NF-κB signaling branch as well as the JNK signaling branch, both of which are necessary for expression of antibacterial peptide genes in the fat body. We currently favor the model whereby diap2 functions genetically at the level of Tak1. This view is supported by recent reports of Drosophila tissue culture cells which suggest that DIAP2 is required for Tak1-mediated JNK activation. Arrows indicate genetic interactions that rely on overexpression of individual components of the Imd pathway in vivo. Note that the ability to induce Diptericin expression varied substantially among heat shock-induced overexpression of imd, Dredd, Tak1, and Relish (see Fig. for more details). AMPs, antimicrobial peptides.
